Pathway: phosphatidylethanolamine biosynthesis
Organism: Shewanella amazonensis (strain ATCC BAA-1098 / SB2B)

Class: Phospholipid metabolism

Sub-pathway: phosphatidylethanolamine from CDP-diacylglycerol
Step 2 of 2: Phosphatidylserine decarboxylase proenzyme, gene psd (Sama_3034), UniProt A1SA30, EC 4.1.1.65
  a 1,2-diacyl-sn-glycero-3-phospho-L-serine + H(+) = a 1,2-diacyl-sn-glycero-3-phosphoethanolamine + CO2 [RHEA:20828]
  Cofactors: pyruvate
  Location: Cell membrane; Peripheral membrane protein
  Evidence for the pathway: by sequence model
